p-Chlorobenzhydrol
KEGG compound C14672
Also called: (4-Chlorophenyl)phenylmethanol

Properties:
- Formula: C13H11ClO
- Exact mass: 218.0498
- Mol weight: 218.6788

Cross-references:
- CAS: 119-56-2
- PubChem: 17395671
- ChEBI: 35091
- NIKKAJI: J23.092H
